pathway: Glycerolipid metabolism

ModelSEED model template for human. Each reaction is followed by the functional roles that bring it into a model.

NAD + Glycerol <=> NADH + H+ + D-Glyceraldehyde (rxn00763; conditional)
  requires: Alcohol dehydrogenase (EC 1.1.1.1) OR aldehyde reductase (EC 1.1.1.21) OR glycerol dehydrogenase (NADP+) (EC 1.1.1.72)
ATP + Glycerol <=> ADP + H+ + Glycerol-3-phosphate (rxn00615; conditional)
  requires: Glycerol kinase (EC 2.7.1.30)
H2O + Glycerol-3-phosphate <=> Phosphate + Glycerol (rxn00610; conditional)
NAD + Glycerol <=> NADH + H+ + Glycerone (rxn00762; conditional)
  requires: Glycerol dehydrogenase (EC 1.1.1.6) OR glycerol dehydrogenase (EC 1.1.1.6)
NADP + Glycerol <=> NADPH + H+ + Glycerone (rxn00764; conditional)
  requires: glycerol 2-dehydrogenase (NADP+) (EC 1.1.1.156)
NADP + Glycerol <=> NADPH + H+ + D-Glyceraldehyde (rxn00765; conditional)
  requires: alcohol dehydrogenase (NADP+) (EC 1.1.1.2) OR aldehyde reductase (EC 1.1.1.21) OR glycerol dehydrogenase (NADP+) (EC 1.1.1.72)
Glycerol => H2O + 3-Hydroxypropanal (rxn00768; conditional)
  requires: Glycerol dehydratase medium subunit (EC 4.2.1.30) OR Glycerol dehydratase large subunit (EC 4.2.1.30) OR Glycerol dehydratase small subunit (EC 4.2.1.30)
NAD + 1,3-Propanediol <=> NADH + H+ + 3-Hydroxypropanal (rxn02235; conditional)
  requires: 1,3-propanediol dehydrogenase (EC 1.1.1.202)
H2O + Glyceride <=> Carboxylic acid + Glycerol (rxn00983; conditional)
H2O + NAD + D-Glyceraldehyde => NADH + 2 H+ + Glycerate (rxn01286; conditional)
  requires: Aldehyde dehydrogenase (EC 1.2.1.3)
ATP + H+ + Glyceride <=> ADP + 1-Acyl-sn-glycerol 3-phosphate (rxn01992; conditional)
  requires: acylglycerol kinase (EC 2.7.1.94)
UDP-glucose + Glcbeta1->3acyl2Gro <=> UDP + H+ + Diglucosyl-diacylglycerol (rxn06671; conditional)
H2O + Triglyceride <=> Fatty acid + 1,2-Diacyl-sn-glycerol (rxn15315; gapfilling)
Galactosylglycerol + 2 Fatty acid <=> 2 H2O + MGDG (rxn15470; gapfilling)
CMP-N-acetylneuraminate + MGDG <=> CMP + H+ + 1,2-Diacyl-3-[3-(alpha-D-N-acetylneuraminyl)-beta-D-galactosyl]-sn- glycerol (rxn06388; conditional)
H2O + 2,3-Di-O-acyl-1-O-(6-O-alpha-D-galactosyl-beta-D-galactosyl)-D- glycerol => beta D-Galactose + MGDG (rxn15468; gapfilling)
UDP-galactose + MGDG <=> UDP + H+ + DGDG (rxn06700; conditional)
H2O + DGDG <=> Galactose + MGDG (rxn11609; conditional)
2 MGDG <=> Galbeta1->3acyl1Gro + acyl1->6Galbeta1->3acyl2Gro (rxn06704; conditional)
H2O + 2,3-Di-O-acyl-1-O-(6-O-alpha-D-galactosyl-beta-D-galactosyl)-D- glycerol => alpha-D-Galactose + MGDG (rxn15469; gapfilling)